Bile acid biosynthesis in Clostridium scindens (strain JCM 10418 / VPI 12708)

Class: Lipid metabolism

Member: 3alpha-hydroxy bile acid-CoA-ester 3-dehydrogenase 1/3, gene baiA1, UniProt P07914, EC 1.1.1.395
  a 3alpha-hydroxy bile acid CoA + NAD(+) = a 3-oxo bile acid CoA + NADH + H(+) [RHEA:55380] PMID:23836456
  choloyl-CoA + NAD(+) = 7alpha,12alpha-dihydroxy-3-oxochol-24-oyl-CoA + NADH + H(+) [RHEA:52588] PMID:23836456
  chenodeoxycholoyl-CoA + NAD(+) = 7alpha-hydroxy-3-oxochol-24-oyl-CoA + NADH + H(+) [RHEA:52584] PMID:23836456
  deoxycholoyl-CoA + NAD(+) = 12alpha-hydroxy-3-oxocholan-24-oyl-CoA + NADH + H(+) [RHEA:52592] PMID:23836456
  lithocholoyl-CoA + NAD(+) = 3-oxocholan-24-oyl-CoA + NADH + H(+) [RHEA:52596] PMID:23836456
  Evidence for the pathway: curator inference (PMID:16299351, PMID:23836456)
Member: 3alpha-hydroxy bile acid-CoA-ester 3-dehydrogenase 2, gene baiA2, UniProt P19337, EC 1.1.1.395
  a 3alpha-hydroxy bile acid CoA + NAD(+) = a 3-oxo bile acid CoA + NADH + H(+) [RHEA:55380] PMID:23836456
  choloyl-CoA + NAD(+) = 7alpha,12alpha-dihydroxy-3-oxochol-24-oyl-CoA + NADH + H(+) [RHEA:52588] PMID:23836456
  chenodeoxycholoyl-CoA + NAD(+) = 7alpha-hydroxy-3-oxochol-24-oyl-CoA + NADH + H(+) [RHEA:52584] PMID:23836456
  deoxycholoyl-CoA + NAD(+) = 12alpha-hydroxy-3-oxocholan-24-oyl-CoA + NADH + H(+) [RHEA:52592] PMID:23836456
  lithocholoyl-CoA + NAD(+) = 3-oxocholan-24-oyl-CoA + NADH + H(+) [RHEA:52596] PMID:23836456
  Function: Involved in the multi-step bile acid 7alpha-dehydroxylation pathway that transforms primary bile acids to secondary bile acids in the human gut (PubMed:16299351, PubMed:23836456). Catalyzes the oxidation of C3-hydroxyl group of CoA conjugated bile acids generating a C3-oxo bile acid intermediate. Can use choloyl-CoA, chenodeoxycholoyl-CoA, deoxycholoyl-CoA, and lithocholoyl-CoA as substrates with similar efficiency. Highly prefers NAD over NADP as cosubstrate. Also catalyzes the reverse reactions; in vitro, the preferred direction of reaction depends on the pH. Has very little activity with unconjugated (non-CoA) bile acid substrates (PubMed:23836456).
  Evidence for the pathway: curator inference (PMID:16299351, PMID:23836456)
Member: Bile acid--coenzyme A ligase, gene baiB, UniProt P19409, EC 6.2.1.7
  cholate + ATP + CoA => choloyl-CoA + AMP + diphosphate [RHEA:23532] PMID:1551828
  deoxycholate + ATP + CoA => deoxycholoyl-CoA + AMP + diphosphate [RHEA:47128] PMID:1551828
  chenodeoxycholate + ATP + CoA => chenodeoxycholoyl-CoA + AMP + diphosphate [RHEA:43764] PMID:1551828
  Cofactors: Mg(2+)
  Regulation: Inhibited by diphosphate.
  Evidence for the pathway: curator inference (PMID:1551828)
Member: Bile acid 7alpha-dehydratase, gene baiE, UniProt P19412, EC 4.2.1.106
  7alpha,12alpha-dihydroxy-3-oxochol-4-en-24-oyl-CoA => 12alpha-hydroxy-3-oxochola-4,6-dien-24-oyl-CoA + H2O [RHEA:10436] PMID:8808760
  7alpha-hydroxy-3-oxochol-4-en-24-oyl-CoA => 3-oxochol-4,6-dien-24-oyl-CoA + H2O [RHEA:65348] PMID:8808760
  7alpha,12alpha-dihydroxy-3-oxochol-4-en-24-oate => 12alpha-hydroxy-3-oxochola-4,6-dien-24-oate + H2O [RHEA:65352] PMID:8808760
  7alpha-hydroxy-3-oxochol-4-en-24-oate => 3-oxochola-4,6-dien-24-oate + H2O [RHEA:47548] PMID:8808760
  Evidence for the pathway: curator inference (PMID:8808760)
Member: Bile acid CoA-transferase BaiF, gene baiF, UniProt P19413, EC 2.8.3.25
  lithocholoyl-CoA + cholate => choloyl-CoA + lithocholate [RHEA:49432] PMID:22021638
  deoxycholoyl-CoA + cholate => choloyl-CoA + deoxycholate [RHEA:49436] PMID:22021638
  allodeoxycholoyl-CoA + cholate => allodeoxycholate + choloyl-CoA [RHEA:53756] PMID:22021638
  allocholate + deoxycholoyl-CoA => allocholoyl-CoA + deoxycholate [RHEA:53760] PMID:22021638
  allocholate + lithocholoyl-CoA => allocholoyl-CoA + lithocholate [RHEA:53764] PMID:22021638
  allocholate + allodeoxycholoyl-CoA => allocholoyl-CoA + allodeoxycholate [RHEA:53768] PMID:22021638
  lithocholoyl-CoA + chenodeoxycholate => chenodeoxycholoyl-CoA + lithocholate [RHEA:53772] PMID:22021638
  deoxycholoyl-CoA + ursodeoxycholate => ursodeoxycholoyl-CoA + deoxycholate [RHEA:53796] PMID:22021638
  ursodeoxycholate + lithocholoyl-CoA => ursodeoxycholoyl-CoA + lithocholate [RHEA:53800] PMID:22021638
  allodeoxycholoyl-CoA + ursodeoxycholate => ursodeoxycholoyl-CoA + allodeoxycholate [RHEA:53804] PMID:22021638
  beta-muricholate + lithocholoyl-CoA => beta-muricholoyl-CoA + lithocholate [RHEA:53780] PMID:22021638
  beta-muricholate + deoxycholoyl-CoA => beta-muricholoyl-CoA + deoxycholate [RHEA:53784] PMID:22021638
  beta-muricholate + allodeoxycholoyl-CoA => beta-muricholoyl-CoA + allodeoxycholate [RHEA:53788] PMID:22021638
  choloyl-CoA + H2O => cholate + CoA + H(+) [RHEA:14541] PMID:9869646
  chenodeoxycholoyl-CoA + H2O => chenodeoxycholate + CoA + H(+) [RHEA:31511] PMID:9869646
  Function: Functions in the bile acid 7alpha-dehydroxylation pathway, which forms secondary bile acids via the 7alpha-dehydroxylation of primary bile acids, and is carried out by intestinal anaerobic bacteria. Acts as a bile acid CoA transferase with broad bile acid substrate specificity. Catalyzes the transfer of the CoA moiety of secondary bile acid-CoA compounds to primary bile acids. Can use lithocholoyl-CoA, deoxycholoyl-CoA and allodeoxycholoyl-CoA as bile acid CoA donors and cholate, allocholate, chenodeoxycholate, ursodeoxycholate, and beta-muricholate as bile acid CoA acceptors (PubMed:22021638). Also displays CoA hydrolase activity, being able to catalyze the hydrolysis of choloyl-CoA, 3-dehydrocholoyl-CoA, and chenodeoxycholoyl-CoA, releasing CoA and the corresponding free bile acid (PubMed:9869646). However, this latter activity may not represent the actual activity of this enzyme, since using a transferase rather than hydrolase, the bacteria conserve the thioester bond energy, saving ATP molecules (Probable). Shows no hydrolytic activity with acetyl-CoA, isovaleryl-CoA, palmitoyl-CoA, or phenylacetyl-CoA as substrates (PubMed:9869646).
  Evidence for the pathway: curator inference (PMID:22021638)
Member: Bile acid CoA-transferase BaiK, gene baiK, UniProt B4YST4, EC 2.8.3.25
  deoxycholoyl-CoA + cholate => choloyl-CoA + deoxycholate [RHEA:49436] PMID:22021638
  allodeoxycholoyl-CoA + cholate => allodeoxycholate + choloyl-CoA [RHEA:53756] PMID:22021638
  allocholate + deoxycholoyl-CoA => allocholoyl-CoA + deoxycholate [RHEA:53760] PMID:22021638
  allocholate + allodeoxycholoyl-CoA => allocholoyl-CoA + allodeoxycholate [RHEA:53768] PMID:22021638
  deoxycholoyl-CoA + ursodeoxycholate => ursodeoxycholoyl-CoA + deoxycholate [RHEA:53796] PMID:22021638
  allodeoxycholoyl-CoA + ursodeoxycholate => ursodeoxycholoyl-CoA + allodeoxycholate [RHEA:53804] PMID:22021638
  Function: Functions in the bile acid 7alpha-dehydroxylation pathway, which forms secondary bile acids via the 7alpha-dehydroxylation of primary bile acids, and is carried out by intestinal anaerobic bacteria. Acts as a bile acid CoA transferase with broad bile acid substrate specificity. Catalyzes the transfer of the CoA moiety of secondary bile acid-CoA compounds to primary bile acids. Can use deoxycholoyl-CoA and allodeoxycholoyl-CoA as bile acid CoA donors and cholate, allocholate and ursodeoxycholate as bile acid CoA acceptors. Shows no activity when lithocholoyl-CoA is used as the CoA donor.
  Evidence for the pathway: curator inference (PMID:22021638)
